Ortholog: cupin 2 domain-containing protein
KEGG ortholog K11312

Functional classification
KEGG Orthology (KO) > Not Included in Pathway or Brite > Poorly characterized > General function prediction only

Genes in model organisms
Synechocystis sp. PCC 6803: slr1023

Cross-references
COG: COG1917
